EC 2.7.10.4: [Src-family] C-terminal protein kinase

Other names: C-terminal Src kinase
Class: Transferases (EC 2.-.-.-) > Transferring phosphorus-containing groups (EC 2.7.-.-) > Protein-tyrosine kinases (EC 2.7.10.-)
Reaction catalysed:
- ATP + [a protein]-(L-tyrosine) = ADP + [a protein]-(L-tyrosine)-phosphate. The optimal peptide substrate contains the sequence (relative to the phosphorylated tyrosine): Glu-Glu-Asp/Glu-Ile-Tyr-Phe-Phe-Phe-Phe. Physiological substrates are C-terminal tail of Src-family protein kinases
Rhea reactions: L-tyrosyl-[protein] + ATP = O-phospho-L-tyrosyl-[protein] + ADP + H(+) (RHEA:10596)
Comments:
- Requires Mg(2+).
- Specifically phosphorylates a C-terminal tyrosine in Src family of non-receptor protein kinases (Tyr 527 chicken c-Src numbering, Tyr 530 human c-Src numbering).
- The enzyme engages in particular binding mode with its substrate proteins to present the C-terminal sequence in the active site. A shortened activation loop disrupts the conventional substrate peptide docking observed in most tyrosine kinases.
- It can be activated by docking of the SH2 and linking regions to the kinase domain. Removal of the SH3/SH2 domain decreases kinase activity by 100-fold.
- Phosphorylation of Ser(364) by EC 2.7.11.1 activates the enzyme in the presence of the Csk SH3 domain.
- The SH3 domain lacks a tyrosine for autophosphorylation in its activation loop and requires a specific binding mode to its substrate proteins for catalysis.
Cofactors recorded on its proteins: Mg(2+) (5), Mn(2+) (5)

Swiss-Prot proteins (5 in 5 organisms):
- Bos taurus (Bovine): CSK (Q0VBZ0)
- Gallus gallus (Chicken): CSK (P41239)
- Homo sapiens (Human): CSK (P41240)
- Mus musculus (Mouse): Csk (P41241)
- Rattus norvegicus (Rat): Csk (P32577)
